Relations of Homo sapiens ATP6V0A1 in Recon X, through Pathway Commons
Pathway Commons derived these pairs by rule from the database's reactions. Any PMIDs belong to those reactions, and may not test the pair.

ATP6V0A1 catalyses a step that follows the step catalysed by ABTB2 [PMID 1657986, 10224039, 12054464, 12628346]; AQP8 [PMID 10224039, 12628346, 15749715]; CA1 [PMID 120192, 234739, 1554744, 2169869, 3080418, 4994926 and 21 more]; CA12 [PMID 7574487, 10224039, 11101628, 11172051, 11676494, 12628346 and 1 more]; CA13 [PMID 120192, 234739, 1554744, 2169869, 3080418, 4994926 and 21 more]; CA2 [PMID 120192, 234739, 1554744, 2169869, 3080418, 4994926 and 21 more]; CA3 [PMID 120192, 234739, 1554744, 2169869, 3080418, 4994926 and 21 more]; CA4 [PMID 7574487, 10224039, 11101628, 11172051, 11676494, 12628346 and 1 more]; CA7 [PMID 120192, 234739, 1554744, 2169869, 3080418, 4994926 and 21 more]; CA9 [PMID 7574487, 10224039, 11101628, 11172051, 11676494, 12628346 and 1 more]; CAT [PMID 1657986, 10224039, 12054464, 12628346]; ITPA [PMID 10224039, 10727395, 12628346]; NME1 [PMID 9572882, 9916796, 9924799, 10224039, 10888887, 12628346 and 3 more]; NME1-NME2 [PMID 10224039, 12628346]; NME2 [PMID 9572882, 9916796, 9924799, 10224039, 10888887, 12628346 and 3 more]; NME3 [PMID 9572882, 9916796, 10224039, 10888887, 12628346, 18157129 and 2 more]; NME4 [PMID 9098850, 9572882, 9916796, 10224039, 10888887, 12628346 and 3 more]; NME5 [PMID 9572882, 9916796, 10224039, 10888887, 12628346, 18157129 and 2 more]; NME6 [PMID 9572882, 9916796, 10224039, 10888887, 12628346, 18157129 and 2 more]; NME7 [PMID 9572882, 9916796, 10224039, 10888887, 12628346, 18157129 and 2 more]; NUDT2 [PMID 7767787, 9479504, 10224039, 12628346]; PKLR [PMID 1896471, 2040271, 3126495, 10224039, 11960989, 12628346 and 5 more]; PKM [PMID 1896471, 2040271, 3126495, 10224039, 11960989, 12628346 and 5 more]; SGPL1 [PMID 1459, 8132483, 10224039, 12628346, 14598172, 18406340]; SLC25A19 [PMID 10224039, 11226231, 12628346].
ATP6V0A1 catalyses a step that follows the step catalysed by SLC25A4 [PMID 2648994, 5840415, 5857365, 9587671, 10224039, 11809823 and 4 more]; SLC5A1 [PMID 2490366, 8063771, 10224039, 11024018, 11034615, 12628346 and 1 more]; TMEM54 [PMID 10224039, 12628346].
ATP6V0A1 catalyses a step that precedes the step catalysed by AK1 [PMID 40615, 10224039, 11912132, 12628346, 17662945]; AK5 [PMID 9434148, 10224039, 12628346]; AK7 [PMID 10224039, 12628346]; GUK1 [PMID 177353, 211390, 6248551, 8663313, 10224039, 12628346 and 1 more]; MTAP [PMID 2543672, 3091600, 6785752, 10224039, 12628346, 16000004 and 2 more]; NME1 [PMID 9572882, 9916796, 9924799, 10224039, 10888887, 12628346 and 3 more]; NME1-NME2 [PMID 10224039, 12628346]; NME2 [PMID 9572882, 9916796, 9924799, 10224039, 10888887, 12628346 and 3 more]; NME3 [PMID 9572882, 9916796, 10224039, 10888887, 12628346, 18157129 and 2 more]; NME4 [PMID 9098850, 9572882, 9916796, 10224039, 10888887, 12628346 and 3 more]; NME5 [PMID 9572882, 9916796, 10224039, 10888887, 12628346, 18157129 and 2 more]; NME6 [PMID 9572882, 9916796, 10224039, 10888887, 12628346, 18157129 and 2 more]; NME7 [PMID 9572882, 9916796, 10224039, 10888887, 12628346, 18157129 and 2 more]; PKLR [PMID 1896471, 2040271, 3126495, 10224039, 11960989, 12628346 and 5 more]; PKM [PMID 1896471, 2040271, 3126495, 10224039, 11960989, 12628346 and 5 more]; PYGB [PMID 2667896, 3346228, 10224039, 10949035, 12628346, 17662945]; PYGL [PMID 2667896, 3346228, 10224039, 10949035, 12628346, 17662945]; PYGM [PMID 2667896, 3346228, 10224039, 10949035, 12628346, 17662945]; RRM1 [PMID 10224039, 12628346, 14729598]; RRM2 [PMID 10224039, 12628346, 14729598]; SGPL1 [PMID 1459, 8132483, 10224039, 12628346, 14598172, 18406340]; SLC25A4 [PMID 2648994, 5840415, 5857365, 9587671, 10224039, 11809823 and 4 more]; TMEM54 [PMID 10224039, 12628346].
ATP6V0A1 controls consumption of ATP(4-) [PMID 10224039, 12628346, 17662945]; water [PMID 10224039, 12628346, 17662945].
ATP6V0A1 controls production of ADP [PMID 10224039, 12628346]; hydrogenphosphate [PMID 10224039, 12628346, 17662945]; proton [PMID 10224039, 12628346].
ATP6V0A1 is in a complex with ATP6V0B [PMID 14681455, 32001091, 33065002]; ATP6V0C [PMID 14681455, 32001091, 33065002]; ATP6V0D1; ATP6V0D2; ATP6V0E1.